Curated chemical-gene interactions, Comparative Toxicogenomics Database (part 3 of 5)
Organism: Mus musculus

- [[bergenin co-treated with Pyruvaldehyde] results in increased ATP biosynthetic process] which results in increased abundance of the compound, in Bone and Bones, Cell Line (PMID 29148590)
- [fipronil affects ATP biosynthetic process] which results in decreased abundance of the compound, in Epididymis, Spermatozoa, Intracellular Space (PMID 32294523)
- [Fusaric Acid affects ATP biosynthetic process] which results in decreased abundance of the compound, in Brain, Intracellular Space (PMID 32156565)
- (3R)-((2,3-dihydro-5-methyl-3-((4-morpholinyl)methyl)pyrrolo-(1,2,3-de)-1,4-benzoxazin-6-yl)(1-naphthalenyl))methanone inhibits the reaction [[amyloid beta-protein (25-35) results in increased ATP export] which results in increased secretion of the compound], in Hippocampus, Astrocytes (PMID 27757991)
- (3R)-((2,3-dihydro-5-methyl-3-((4-morpholinyl)methyl)pyrrolo-(1,2,3-de)-1,4-benzoxazin-6-yl)(1-naphthalenyl))methanone inhibits the reaction [[glyceryl 2-arachidonate results in increased ATP export] which results in increased secretion of the compound], in Hippocampus, Astrocytes (PMID 27757991)
- (3R)-((2,3-dihydro-5-methyl-3-((4-morpholinyl)methyl)pyrrolo-(1,2,3-de)-1,4-benzoxazin-6-yl)(1-naphthalenyl))methanone inhibits the reaction [[methanandamide results in increased ATP export] which results in increased secretion of the compound], in Hippocampus, Astrocytes (PMID 27757991)
- [amyloid beta-protein (25-35) results in increased ATP export] which results in increased secretion of the compound, in Hippocampus, Astrocytes (PMID 27757991)
- [F2 protein results in increased ATP export] which results in increased expression of the compound, in Blood Platelets, Secretory Vesicles (PMID 30696774)
- GJA1 protein modified form inhibits the reaction [[amyloid beta-protein (25-35) results in increased ATP export] which results in increased secretion of the compound], in Hippocampus, Astrocytes (PMID 27757991)
- STXBP2 protein affects the reaction [[F2 protein results in increased ATP export] which results in increased expression of the compound], in Blood Platelets, Secretory Vesicles (PMID 30696774)
- [1-Methyl-4-phenylpyridinium affects ATP metabolic process] which results in decreased abundance of the compound, in Neuroglia (PMID 32606391)
- 1-Methyl-4-phenylpyridinium inhibits the reaction [[IL4 protein affects ATP metabolic process] which results in increased abundance of the compound], in Neuroglia (PMID 32606391)
- 2-(4-morpholinyl)-8-phenyl-4H-1-benzopyran-4-one inhibits the reaction [notoginsenoside R1 inhibits the reaction [[triethylene glycol dimethacrylate affects ATP metabolic process] which results in decreased abundance of the compound]], in Dental Papilla, Cell Line (PMID 33689844)
- 3-(2,4-dichloro-5-methoxyphenyl)-2-sulfanyl-4(3H)-quinazolinone inhibits the reaction [notoginsenoside R1 inhibits the reaction [[triethylene glycol dimethacrylate affects ATP metabolic process] which results in decreased abundance of the compound]], in Dental Papilla, Cell Line (PMID 33689844)
- [3-nitropropionic acid affects ATP metabolic process] which results in decreased abundance of the compound, in Embryo, Mammalian (PMID 39832703)
- [Acetaminophen affects ATP metabolic process] which results in decreased abundance of the compound, in Hepatocytes, Spheroids, Cellular (PMID 33022361)
- [Aconitine affects ATP metabolic process] which results in decreased abundance of the compound, in Hippocampus, Neurons, Cell Line (PMID 37506855)
- [[Aconitine co-treated with Ruthenium Red] affects ATP metabolic process] which results in decreased abundance of the compound, in Hippocampus, Neurons, Cell Line (PMID 37506855)
- [[Aconitine co-treated with Spermine] affects ATP metabolic process] which results in decreased abundance of the compound, in Hippocampus, Neurons, Cell Line (PMID 37506855)
- [Acrylonitrile affects ATP metabolic process] which results in decreased abundance of the compound, in Neurons, Cell Line, Transformed, Mitochondria (PMID 39615733)
- Adenosine inhibits the reaction [[Silicon Dioxide affects ATP metabolic process] which results in decreased abundance of the compound], in Pulmonary Alveoli, Macrophages, Cells, Cultured (PMID 34170461)
- [Aflatoxin B1 affects ATP metabolic process] which results in decreased abundance of the compound, in Kidney (PMID 35304092)
- [[Air Pollutants results in increased abundance of [Ozone co-treated with Soot]] which affects ATP metabolic process] which results in decreased abundance of the compound, in Lung (PMID 34911549)
- [[AM 251 co-treated with Dietary Fats] affects ATP metabolic process] which results in increased abundance of the compound, in Liver (PMID 26847930)
- [AMG 009 affects ATP metabolic process] which results in decreased abundance of the compound, in Hepatocytes, Spheroids, Cellular (PMID 33022361)
- Anisomycin affects the reaction [[triethylene glycol dimethacrylate affects ATP metabolic process] which affects the abundance of the compound], in Odontoblasts, Cell Line (PMID 33684387)
- [aristolochic acid I affects ATP metabolic process] which results in increased abundance of the compound, in Liver, Cell Line, Tumor, Intracellular Space (PMID 39426658)
- ATG7 protein affects the reaction [Sirolimus inhibits the reaction [[[manganese chloride results in increased abundance of Manganese] which affects ATP metabolic process] which results in decreased abundance of the compound]], in Astrocytes, Cells, Cultured, Intracellular Space (PMID 31690173)
- [Benzene affects ATP metabolic process] which results in decreased abundance of the compound, in Bone Marrow, Hematopoietic Stem Cells (PMID 35661779)
- [Benzene affects ATP metabolic process] which results in decreased abundance of the compound, in Blood, Leukocytes, Mononuclear (PMID 35090963)
- [benzyloxycarbonylleucyl-leucyl-leucine aldehyde affects ATP metabolic process] which results in decreased abundance of the compound, in Bone Marrow, Macrophages, Cells, Cultured, Intracellular Space (PMID 34418242)
- [bisphenol A affects ATP metabolic process] which results in increased abundance of the compound, in Embryo, Mammalian, Fibroblasts (PMID 34474090)
- [bisphenol S affects ATP metabolic process] which results in decreased abundance of the compound, in Liver (PMID 31778932)
- [Bleomycin results in increased ATP metabolic process] which results in decreased abundance of the compound, in Lung (PMID 31302203)
- BNIP3 protein inhibits the reaction [[Acrylonitrile affects ATP metabolic process] which results in decreased abundance of the compound], in Neurons, Cell Line, Transformed, Mitochondria (PMID 39615733)
- [Bupivacaine affects ATP metabolic process] which results in decreased abundance of the compound, in Myoblasts, Cell Line, Intracellular Space (PMID 34793778)
- CA 074 methyl ester inhibits the reaction [[Silicon Dioxide affects ATP metabolic process] which results in decreased abundance of the compound], in Pulmonary Alveoli, Macrophages, Cells, Cultured (PMID 34170461)
- [Cadmium affects ATP metabolic process] which results in decreased abundance of the compound, in Kidney Tubules, Cell Line, Transformed, Mitochondria (PMID 28286268)
- [[Cadmium Chloride results in increased abundance of Cadmium] which affects ATP metabolic process] which results in decreased abundance of the compound, in Insulin-Secreting Cells, Cells, Cultured (PMID 33038468)
- [[Cadmium Chloride results in increased abundance of Cadmium] which affects ATP metabolic process] which results in decreased abundance of the compound, in Neurons, Cell Line, Tumor (PMID 36336035)
- [[Cadmium Chloride results in increased abundance of Cadmium] which affects ATP metabolic process] which results in decreased abundance of the compound, in Hippocampus, Neurons, Cells, Cultured (PMID 36336035)
- [[Cadmium Chloride results in increased abundance of Cadmium] which affects ATP metabolic process] which results in increased abundance of the compound, in Liver, Cell Line, Intracellular Space (PMID 34952138)
- cannabidiolic acid inhibits the reaction [[Iodoacetic Acid affects ATP metabolic process] which results in decreased abundance of the compound], in Hippocampus, Neurons, Cell Line (PMID 31104297)
- Cannabidiol inhibits the reaction [[Iodoacetic Acid affects ATP metabolic process] which results in decreased abundance of the compound], in Hippocampus, Neurons, Cell Line (PMID 31104297)
- cannabidivarin inhibits the reaction [[Iodoacetic Acid affects ATP metabolic process] which results in decreased abundance of the compound], in Hippocampus, Neurons, Cell Line (PMID 31104297)
- cannabigerol inhibits the reaction [[Iodoacetic Acid affects ATP metabolic process] which results in decreased abundance of the compound], in Hippocampus, Neurons, Cell Line (PMID 31104297)
- Cannabinol inhibits the reaction [[Iodoacetic Acid affects ATP metabolic process] which results in decreased abundance of the compound], in Hippocampus, Neurons, Cell Line (PMID 31104297)
- [Capsaicin affects ATP metabolic process] which results in increased abundance of the compound, in Myoblasts, Cell Line, Transformed (PMID 39800145)
- [Capsaicin affects ATP metabolic process] which results in increased abundance of the compound, in Muscle, Skeletal, Intracellular Space (PMID 39800145)
- [Carbidopa co-treated with sarpogrelate] inhibits the reaction [[Carbon Tetrachloride affects ATP metabolic process] which results in decreased abundance of the compound], in Liver (PMID 35202708)
- Carbidopa inhibits the reaction [[Carbon Tetrachloride affects ATP metabolic process] which results in decreased abundance of the compound], in Liver (PMID 35202708)
- carbidopa, levodopa drug combination inhibits the reaction [[Rotenone affects ATP metabolic process] which results in decreased abundance of the compound], in Brain (PMID 31820278)
- [Carbon Tetrachloride affects ATP metabolic process] which results in decreased abundance of the compound, in Liver (PMID 35202708)
- [Carbonyl Cyanide m-Chlorophenyl Hydrazone affects ATP metabolic process] which results in decreased abundance of the compound, in Pulmonary Alveoli, Macrophages, Cells, Cultured (PMID 34170461)
- carnosol inhibits the reaction [[Palmitic Acid results in increased ATP metabolic process] which results in decreased abundance of the compound], in Liver, Hepatocytes, Cell Line (PMID 34678374)
- celastrol inhibits the reaction [[Dietary Fats affects ATP metabolic process] which results in decreased abundance of the compound], in Quadriceps Muscle (PMID 35679966)
- [Chlorodiphenyl (54% Chlorine) affects ATP metabolic process] which results in increased abundance of the compound, in Cerebral Cortex, Astrocytes, Cells, Cultured (PMID 34265337)
- Chloroquine affects the reaction [[triethylene glycol dimethacrylate affects ATP metabolic process] which affects the abundance of the compound], in Odontoblasts, Cell Line (PMID 33684387)
- cobaltous chloride inhibits the reaction [[Acrylonitrile affects ATP metabolic process] which results in decreased abundance of the compound], in Neurons, Cell Line, Transformed, Mitochondria (PMID 39615733)
- [Curcumin co-treated with Niacin co-treated with ZM 241385] inhibits the reaction [[Rotenone affects ATP metabolic process] which results in decreased abundance of the compound], in Brain (PMID 31820278)
- Curcumin inhibits the reaction [[Rotenone affects ATP metabolic process] which results in decreased abundance of the compound], in Brain (PMID 31820278)
- Cyclosporine inhibits the reaction [notoginsenoside R1 inhibits the reaction [[triethylene glycol dimethacrylate affects ATP metabolic process] which results in decreased abundance of the compound]], in Dental Papilla, Cell Line (PMID 33689844)
- delta-8-tetrahydrocannabinol inhibits the reaction [[Iodoacetic Acid affects ATP metabolic process] which results in decreased abundance of the compound], in Hippocampus, Neurons, Cell Line (PMID 31104297)
- delta(9)-tetrahydrocannabinolic acid inhibits the reaction [[Iodoacetic Acid affects ATP metabolic process] which results in decreased abundance of the compound], in Hippocampus, Neurons, Cell Line (PMID 31104297)
- [Deoxyglucose affects ATP metabolic process] which results in decreased abundance of the compound, in Pulmonary Alveoli, Macrophages, Cells, Cultured (PMID 34170461)
- [Dexamethasone affects ATP metabolic process] which results in decreased abundance of the compound, in 3T3-L1 Cells, Adipocytes (PMID 37337224)
- [Dibutyl Phthalate affects ATP metabolic process] which results in decreased abundance of the compound, in Ovarian Follicle, Cells, Cultured (PMID 28486587)
- [Dietary Fats affects ATP metabolic process] which results in decreased abundance of the compound, in Quadriceps Muscle (PMID 35679966)
- [Dietary Fats affects ATP metabolic process] which results in decreased abundance of the compound, in Liver (PMID 32759940)
- [[Diethylhexyl Phthalate co-treated with diisononyl phthalate co-treated with diisobutyl phthalate co-treated with Dibutyl Phthalate co-treated with diethyl phthalate co-treated with butylbenzyl phthalate] affects ATP metabolic process] which results in decreased abundance of the compound, in Epididymis, Spermatozoa (PMID 33711355)
- dorsomorphin inhibits the reaction [Liraglutide inhibits the reaction [[IL1B protein affects ATP metabolic process] which results in decreased abundance of the compound]], in Myocytes, Cardiac, Cell Line, Intracellular Space (PMID 32898504)
- dorsomorphin inhibits the reaction [tianhuang inhibits the reaction [[Dexamethasone affects ATP metabolic process] which results in decreased abundance of the compound]], in 3T3-L1 Cells, Adipocytes (PMID 37337224)
- [Doxorubicin affects ATP metabolic process] which results in decreased abundance of the compound, in Myocardium (PMID 36805482)
- [Doxorubicin affects ATP metabolic process] which results in decreased abundance of the compound, in Myocardium, Mitochondria (PMID 39089415)
- Dronabinol inhibits the reaction [[Iodoacetic Acid affects ATP metabolic process] which results in decreased abundance of the compound], in Hippocampus, Neurons, Cell Line (PMID 31104297)
- ferrostatin-1 inhibits the reaction [[Benzene affects ATP metabolic process] which results in decreased abundance of the compound], in Bone Marrow, Hematopoietic Stem Cells (PMID 35661779)
- [fialuridine affects ATP metabolic process] which results in decreased abundance of the compound, in Hepatocytes, Spheroids, Cellular (PMID 33022361)
- [fluorene-9-bisphenol affects ATP metabolic process] which results in decreased abundance of the compound, in Embryo, Mammalian (PMID 39986567)
- [Fluorouracil affects ATP metabolic process] which results in increased abundance of the compound, in Intestines, Organoids (PMID 36203040)
- Glucose inhibits the reaction [[Silicon Dioxide affects ATP metabolic process] which results in decreased abundance of the compound], in Pulmonary Alveoli, Macrophages, Cells, Cultured (PMID 34170461)
- Glutathione inhibits the reaction [[[Vehicle Emissions results in increased abundance of Particulate Matter] which affects ATP metabolic process] which results in decreased abundance of the compound], in Testis, Epithelial Cells, Cell Line, Transformed (PMID 38768936)
- Glycine inhibits the reaction [[lead acetate results in increased ATP metabolic process] which results in decreased abundance of the compound], in Spermatozoa, Mitochondria (PMID 36088639)
- [Gossypol affects ATP metabolic process] which results in decreased abundance of the compound, in Oocytes (PMID 34509492)
- GYY 4137 inhibits the reaction [[[Vehicle Emissions results in increased abundance of Particulate Matter] which affects ATP metabolic process] which results in decreased abundance of the compound], in Testis, Epithelial Cells, Cell Line, Transformed (PMID 38768936)
- HSPA12A protein inhibits the reaction [[Bupivacaine affects ATP metabolic process] which results in decreased abundance of the compound], in Myoblasts, Cell Line, Intracellular Space (PMID 34793778)
- [Hydroxyurea affects ATP metabolic process] which results in decreased abundance of the compound, in Ovarian Follicle, Cells, Cultured (PMID 28486587)
- [IL1B protein affects ATP metabolic process] which results in decreased abundance of the compound, in Myocytes, Cardiac, Cell Line, Intracellular Space (PMID 32898504)
- [IL4 protein affects ATP metabolic process] which results in increased abundance of the compound, in Neuroglia (PMID 32606391)
- [Iodoacetic Acid affects ATP metabolic process] which results in decreased abundance of the compound, in Hippocampus, Neurons, Cell Line (PMID 31104297)
- KDM5C protein inhibits the reaction [[[Particulate Matter results in increased detection of oxidative stress] which affects ATP metabolic process] which results in decreased abundance of the compound], in Fetus, Cerebral Cortex, Neurons, Mitochondria (PMID 39180775)
- KDM6A protein inhibits the reaction [[[Particulate Matter results in increased detection of oxidative stress] which affects ATP metabolic process] which results in decreased abundance of the compound], in Fetus, Cerebral Cortex, Neurons, Mitochondria (PMID 39180775)
- [[lead acetate results in increased abundance of Lead] which affects ATP metabolic process] which results in decreased abundance of the compound, in Testis (PMID 34508822)
- [[lead acetate results in increased abundance of Lead] which affects ATP metabolic process] which results in decreased abundance of the compound, in Spermatozoa (PMID 36484981)
- [lead acetate results in increased ATP metabolic process] which results in decreased abundance of the compound, in Spermatozoa, Mitochondria (PMID 36088639)
- [[lead nitrate results in increased abundance of Lead] which affects ATP metabolic process] which results in decreased abundance of the compound, in Insulin-Secreting Cells, Cells, Cultured (PMID 33038468)
- [ligustilide affects ATP metabolic process] which results in increased abundance of the compound, in Myocytes, Cardiac, Cell Line, Intracellular Space (PMID 32898504)
- [lipopolysaccharide, Escherichia coli O111 B4 affects ATP metabolic process] which results in decreased abundance of the compound, in Liver (PMID 32590029)
- Liraglutide inhibits the reaction [[IL1B protein affects ATP metabolic process] which results in decreased abundance of the compound], in Myocytes, Cardiac, Cell Line, Intracellular Space (PMID 32898504)
- [[manganese chloride results in increased abundance of Manganese] which affects ATP metabolic process] which results in decreased abundance of the compound, in Astrocytes, Cells, Cultured, Intracellular Space (PMID 31690173)
- [manganese chloride results in increased ATP metabolic process] which results in decreased abundance of the compound, in Brain, Mitochondria (PMID 30152904)
- Melatonin inhibits the reaction [[Radon affects ATP metabolic process] which results in decreased abundance of the compound], in Lung (PMID 33107683)
- Melatonin inhibits the reaction [[[sodium chromate(VI) results in increased abundance of chromium hexavalent ion] which results in increased ATP metabolic process] which results in decreased abundance of the compound], in Spermatogonia, Cell Line, Intracellular Space (PMID 35643323)
- [[Mercuric Chloride results in increased abundance of Mercury] which affects ATP metabolic process] which results in decreased abundance of the compound, in Insulin-Secreting Cells, Cells, Cultured (PMID 33038468)
- Metformin inhibits the reaction [[[Streptozocin co-treated with Dietary Fats] affects ATP metabolic process] which results in decreased abundance of the compound], in Epididymis, Adipose Tissue, White, Adipocytes (PMID 37337224)
- Micafungin inhibits the reaction [[Doxorubicin affects ATP metabolic process] which results in decreased abundance of the compound], in Myocardium, Mitochondria (PMID 39089415)
- MitoTEMPO inhibits the reaction [[benzyloxycarbonylleucyl-leucyl-leucine aldehyde affects ATP metabolic process] which results in decreased abundance of the compound], in Bone Marrow, Macrophages, Cells, Cultured, Intracellular Space (PMID 34418242)
- [Mitoxantrone affects ATP metabolic process] which results in increased abundance of the compound, in Myocytes, Cardiac, Cell Line (PMID 32894303)
- [[molybdenum trioxide results in increased abundance of Molybdenum] which affects ATP metabolic process] which results in decreased abundance of the compound, in Insulin-Secreting Cells, Cells, Cultured (PMID 33038468)
- [mono-(2-ethylhexyl)phthalate affects ATP metabolic process] which results in increased abundance of the compound, in 3T3-L1 Cells, Adipocytes (PMID 32522588)
- [monobutyl phthalate affects ATP metabolic process] which results in increased abundance of the compound, in Sertoli Cells, Cell Line (PMID 36736749)
- neohesperidin inhibits the reaction [[Dietary Fats affects ATP metabolic process] which results in decreased abundance of the compound], in Liver (PMID 32759940)
- Niacin inhibits the reaction [[Rotenone affects ATP metabolic process] which results in decreased abundance of the compound], in Brain (PMID 31820278)
- [nickel chloride affects ATP metabolic process] which results in decreased abundance of the compound, in Liver (PMID 34921910)
- [nivalenol affects ATP metabolic process] which results in decreased abundance of the compound, in Oocytes (PMID 35016910)
- notoginsenoside R1 inhibits the reaction [[triethylene glycol dimethacrylate affects ATP metabolic process] which results in decreased abundance of the compound], in Dental Papilla, Cell Line (PMID 33689844)
- [oligomycin A affects ATP metabolic process] which results in decreased abundance of the compound, in Pulmonary Alveoli, Macrophages, Cells, Cultured (PMID 34170461)
- [osimertinib affects ATP metabolic process] which results in decreased abundance of the compound, in Heart, Mitochondria (PMID 38734218)
- [Palmitic Acid results in increased ATP metabolic process] which results in decreased abundance of the compound, in Liver, Hepatocytes, Cell Line (PMID 34678374)
- [Paraquat affects ATP metabolic process] which results in decreased abundance of the compound, in Jejunum (PMID 34811946)
- [[Particulate Matter co-treated with Sulfur Dioxide co-treated with Nitrogen Dioxide] results in increased ATP metabolic process] which results in decreased abundance of the compound, in Brain (PMID 27521637)
- [[Particulate Matter results in increased detection of oxidative stress] which affects ATP metabolic process] which results in decreased abundance of the compound, in Fetus, Cerebral Cortex, Neurons, Mitochondria (PMID 39180775)
- [[perfluorooctane sulfonic acid co-treated with perfluorooctanoic acid co-treated with perfluorohexanesulfonic acid co-treated with perfluorodecanoic acid co-treated with perfluoro-n-heptanoic acid co-treated with perfluoroundecanoic acid co-treated with perfluoro-n-nonanoic acid] affects ATP metabolic process] which results in decreased abundance of the compound, in Granulosa Cells, Cells, Cultured, Mitochondria (PMID 39933620)
- [Phenobarbital results in increased ATP metabolic process] which results in decreased abundance of the compound, in Liver, Hepatocytes, Cells, Cultured (PMID 32320717)
- [Piperonyl Butoxide results in increased ATP metabolic process] which results in decreased abundance of the compound, in Liver, Hepatocytes, Cells, Cultured (PMID 32320717)
- [PQQ Cofactor affects ATP metabolic process] which results in decreased abundance of the compound, in Embryo, Mammalian, Cerebral Cortex, Neurons, Cells, Cultured, Intracellular Space (PMID 32068067)
- [PQQ Cofactor analog affects ATP metabolic process] which results in decreased abundance of the compound, in Embryo, Mammalian, Cerebral Cortex, Neurons, Cells, Cultured, Intracellular Space (PMID 32068067)
- PRKN protein affects the reaction [[Aflatoxin B1 affects ATP metabolic process] which results in decreased abundance of the compound], in Kidney (PMID 35304092)
- pyrazolanthrone affects the reaction [[triethylene glycol dimethacrylate affects ATP metabolic process] which affects the abundance of the compound], in Odontoblasts, Cell Line (PMID 33684387)

Compound: Adenosine Triphosphate (MeSH D000255)
